A biosynthetic gene cluster
Organism: Candidatus Entotheonella factor (NCBI taxon 1221190)
Biosynthetic class: ribosomal, RiPP (RiPP type Proteusin)
Locus: JX456532.1, positions 5500-20549. Evidence linking the locus to the compound: Enzymatic assays; Heterologous expression
Annotation: completeness complete, quality questionable.

poyD and E activities were verified by co-expression with poyA. poy F activity was verified by co-expression with poy A and D.

Genes, in cluster order
- poyK (AFS60634.1): unknown protein
- poyJ (AFS60635.1): putative transporter-hydrolase fusion protein. predicted role: biosynthetic, additional; domains Abhydrolase_6, PF00561
- AFS60636.1: transposase/integrase
- poyB (AFS60637.1): C-methyltransferase. role: tailoring; domains TIGR03975, PF04055, Proteusin_Methyltransferase_RRE
- poyC (AFS60638.1): C-methyltransferase. role: tailoring; domains TIGR03975, PF04055, Proteusin_Methyltransferase_RRE
- poyA (AFS60639.1): precursor peptide. role: scaffold biosynthesis; domains TIGR03793
- poyD (AFS60640.1): epimerase. role: tailoring (shown by activity assay); domains PoyD, Proteusin_Epimerase_RRE
- poyE (AFS60641.1): N-methyltransferase. role: tailoring (shown by activity assay)
- poyF (AFS60642.1): LanM. role: tailoring (shown by activity assay); domains DUF4135
- poyG (AFS60643.1): chagasin-like peptidase inhibitor
- poyH (AFS60644.1): C1 peptidase. role: activation / processing
- poyI (AFS60645.1): hydroxylase. role: tailoring

References: PMID 22983711, PMID 24476823, PMID 20795624, PMID 21124508, PMID 15631460

This cluster makes polytheonamide A, polytheonamide B (MIBiG BGC0000598).

Compounds
- polytheonamide A: C219H376N60O72S, 5030.7326 Da; SMILES CC[C@H](C)[C@@H](C(=O)N[C@H](CC(=O)NC)C(=O)N[C@@H](C(C)C)C(=O)N[C@H]([C@H](C(=O)NC)O)C(=O)N[C@@H](C)C(=O)N[C@H](CC(=O)NC)C(=O)N[C@@H](C(C)C)C(=O)N[C@H](CO)C(=O)N[C@@H](C(C)C)C(=O)N[C@H](CC(=O)N)C(=O)N[C@H](C(=O)N[C@H](CC(=O)N)C(=O)N[C@@H](CCC(=O)N)C(=O)N[C@H]([C@@H](C)O)C(=O)N[C@@H]([C@@H](C)O)C(=O)O)C(C)(C)C[S@@](=O)C)NC(=O)[C@@H](CC(=O)NC)NC(=O)CNC(=O)[C@@H](C(C)(C)O)NC(=O)[C@H](C(C)(C)C)NC(=O)[C@@H]([C@H](C(=O)NC)O)NC(=O)[C@H]([C@@H](C)CC)NC(=O)[C@@H](CC(=O)NC)NC(=O)CNC(=O)CNC(=O)[C@H](C)NC(=O)[C@@H](C(C)(C)O)NC(=O)[C@H]([C@@H](C)CC(=O)N)NC(=O)[C@@H](CC(=O)NC)NC(=O)[C@H](C(C)(C)C)NC(=O)CNC(=O)[C@H](C)NC(=O)CNC(=O)[C@H](C(C)(C)O)NC(=O)[C@@H](CC(=O)NC)NC(=O)[C@H](C)NC(=O)[C@@H](C(C)(C)C)NC(=O)[C@H](C)NC(=O)CNC(=O)[C@H](C)NC(=O)[C@@H](C(C)(C)C)NC(=O)[C@H](C(C)(C)C)NC(=O)[C@@H](C)NC(=O)[C@H](C(C)(C)C)NC(=O)[C@@H](C(C)(C)C)NC(=O)[C@H](C(C)(C)C)NC(=O)CNC(=O)[C@H](C(C)(C)CC)NC(=O)CNC(=O)C(=O)CCC(C)(C)C; bioactivity: cytotoxic; database ids pubchem:44602391
- polytheonamide B: C219H376N60O72S, 5030.7326 Da; SMILES CC[C@H](C)[C@@H](C(=O)N[C@H](CC(=O)NC)C(=O)N[C@@H](C(C)C)C(=O)N[C@H]([C@H](C(=O)NC)O)C(=O)N[C@@H](C)C(=O)N[C@H](CC(=O)NC)C(=O)N[C@@H](C(C)C)C(=O)N[C@H](CO)C(=O)N[C@@H](C(C)C)C(=O)N[C@H](CC(=O)N)C(=O)N[C@H](C(=O)N[C@H](CC(=O)N)C(=O)N[C@@H](CCC(=O)N)C(=O)N[C@H]([C@@H](C)O)C(=O)N[C@@H]([C@@H](C)O)C(=O)O)C(C)(C)C[S@](=O)C)NC(=O)[C@@H](CC(=O)NC)NC(=O)CNC(=O)[C@@H](C(C)(C)O)NC(=O)[C@H](C(C)(C)C)NC(=O)[C@@H]([C@H](C(=O)NC)O)NC(=O)[C@H]([C@@H](C)CC)NC(=O)[C@@H](CC(=O)NC)NC(=O)CNC(=O)CNC(=O)[C@H](C)NC(=O)[C@@H](C(C)(C)O)NC(=O)[C@H]([C@@H](C)CC(=O)N)NC(=O)[C@@H](CC(=O)NC)NC(=O)[C@H](C(C)(C)C)NC(=O)CNC(=O)[C@H](C)NC(=O)CNC(=O)[C@H](C(C)(C)O)NC(=O)[C@@H](CC(=O)NC)NC(=O)[C@H](C)NC(=O)[C@@H](C(C)(C)C)NC(=O)[C@H](C)NC(=O)CNC(=O)[C@H](C)NC(=O)[C@@H](C(C)(C)C)NC(=O)[C@H](C(C)(C)C)NC(=O)[C@@H](C)NC(=O)[C@H](C(C)(C)C)NC(=O)[C@@H](C(C)(C)C)NC(=O)[C@H](C(C)(C)C)NC(=O)CNC(=O)[C@H](C(C)(C)CC)NC(=O)CNC(=O)C(=O)CCC(C)(C)C; bioactivity: cytotoxic; database ids pubchem:44602381